Reaction: H+ + NADPH + O2 + 2-Nitrocinnamate <-> H2O + NADP+ + 2-Nitro-4-hydroxycinnamate (SABIO-RK)

Arabidopsis thaliana: trans-cinnamate 4-monooxygenase (EC 1.14.14.91), CYP73A5 (P92994). Source: Non-natural cinnamic acid derivatives as substrates of cinnamate 4-hydroxylase (PMID 17141284).
  - NADPH + O2 + H+ + 2-Nitrocinnamate => NADP+ + H2O + 2-Nitro-4-hydroxycinnamate; rate law Michaelis-Menten; recombinant; 30 °C; concentration(NADPH) 0.001 M, kcat/Km(2-Nitrocinnamate) 2.167e+04 M^-1 s^-1, kcat 0.4583 ± 0.1183 s^-1, Km(2-Nitrocinnamate) 2.15e-05 ± 2.4e-06 M, concentration(2-Nitrocinnamate) 5e-07 to 4e-05 M